The Redox-Regulated Synthetic Ion Channel (RR-SIC) Family (TC 1.D.305)
============================================================

Transporter Classification Database family. Class 1: Channels/Pores; subclass 1.D: Non-Ribosomally Synthesized Channels.

The Redox-Regulated Synthetic Ion Channel (RR-SIC) Family Natural redox-regulated channel proteins often utilize disulfide bonds as redox sensors for adaptive regulation of channel conformations in response to diverse physiological environments. Shi et al. 2024 developed novel synthetic ion channels capable of reversibly switching their ion-transport capabilities by incorporating multiple disulfide bonds into artificial systems. X-ray structural analysis and electrophysiological experiments demonstrated that these disulfide-bridged molecules possess well-defined tubular cavities and can be efficiently inserted into lipid bilayers to form artificial ion channels. The disulfide bonds in these molecules serve as redox-tunable switches to regulate the formation and disruption of ion-permeation pathways, thereby achieving a transition in the transmembrane transport process between the ON and OFF states.